Pathway figure: Origin and evolution of the taxane biosynthetic pathway
Paper: Analysis genome of Pseudotaxus chienii reveals insights into the origin and evolution of taxane biosynthesis. Mingshuang Wang, et al. Nat Commun. 2026;17(NA). PMC12852726, F3

Caption: a The possible taxol biosynthetic pathway. The solid and dotted arrows represent the characterized and unknown reactions, respectively. Red forks indicated the genes that do not exist in P. chienii. The abbreviation is as follows: taxadiene synthase (TS), taxane 5α-hydroxylase (T5OH), taxane 13α-hydroxylase (T13OH), taxadien-5α-ol-O-acetyltransferase (TAT), Taxus cytochrome P450 reductase (TCPR), taxane 2α-hydroxylase (T2OH), taxane 7β-hydroxylase (T7OH), taxane 10β-hydroxylase (T10OH), taxane 9-oxidase (T9OH), taxane oxetanase 1 (TOT1, also named CYP1 or CYP725A55), taxane 2α-O-benzoyl transferase (TBT), 10-deacetyl-baccatin III-10-O-acetyltransferase (DBAT), 13-O-(3-amino-3-phenylpropanoyl) transferase (BAPT), taxane 2’α-hydroxylase (T2’OH), N-debenzoyl-2’-deoxytaxol-N-benzoyltransferase (DBTNBT). b Overview of the known genes involved in taxane biosynthesis. (c) Genome rearrangements between P. chienii and T. wallichiana. Physical and genetic maps of the 142.04–245.71 Mb region of chromosome 9 and 6.56–101.93 Mb region of chromosome 11 were extracted from the P. chienii genome, and the 195.41–486.53 Mb region of chromosome 10 was extracted from the T. wallichiana genome. Source data are provided as a Source Data file
